iba57 (ZFIN:ZDB-GENE-060929-712)
Organism: Danio rerio
Type: Gene Ontology causal activity model

Annotated activities:
- iba57 acts causally upstream of or within heme biosynthetic process [PMID 19656490]